Caption: Proposed biosynthetic pathway of terpenoids present in A. racemosus.
Paper: Comprehensive metabolic and transcriptomic profiling of various tissues provide insights for saponin biosynthesis in the medicinally important Asparagus racemosus. Prabhakar Lal Srivastava, et al. Sci Rep. 2018;8:9098. PMC6002474, F7
Pathway figure: Proposed biosynthetic pathway of terpenoids present in A
